Curated chemical-gene interactions, Comparative Toxicogenomics Database
Organism: Homo sapiens

Interactions in context:
- the compound inhibits the reaction [Tetradecanoylphorbol Acetate affects the localization of FOS protein] (PMID 20599481)
- the compound inhibits the reaction [Tetradecanoylphorbol Acetate affects the localization of JUN protein] (PMID 20599481)
- the compound inhibits the reaction [Tetradecanoylphorbol Acetate results in increased phosphorylation of MAPK1 protein] (PMID 20599481)
- the compound inhibits the reaction [Tetradecanoylphorbol Acetate results in increased phosphorylation of MAPK3 protein] (PMID 20599481)
- the compound inhibits the reaction [Tetradecanoylphorbol Acetate results in increased expression of MMP14 mRNA] (PMID 20599481)
- the compound inhibits the reaction [Tetradecanoylphorbol Acetate results in increased activity of MMP2 protein] (PMID 20599481)
- the compound inhibits the reaction [Tetradecanoylphorbol Acetate results in increased expression of MMP2 mRNA] (PMID 20599481)
- the compound inhibits the reaction [Tetradecanoylphorbol Acetate results in increased expression of MMP2 protein] (PMID 20599481)
- the compound inhibits the reaction [Tetradecanoylphorbol Acetate results in increased activity of MMP9 protein] (PMID 20599481)
- the compound inhibits the reaction [Tetradecanoylphorbol Acetate results in increased expression of MMP9 mRNA] (PMID 20599481)
- the compound inhibits the reaction [Tetradecanoylphorbol Acetate results in increased expression of MMP9 protein] (PMID 20599481)
- the compound promotes the reaction [Curcumin inhibits the reaction [Tetradecanoylphorbol Acetate results in increased expression of MMP9 mRNA]] (PMID 20599481)
- Curcumin promotes the reaction [the compound inhibits the reaction [Tetradecanoylphorbol Acetate results in increased expression of MMP9 mRNA]] (PMID 20599481)
- the compound inhibits the reaction [Tetradecanoylphorbol Acetate affects the localization of PRKCD protein] (PMID 20599481)
- the compound inhibits the reaction [Tetradecanoylphorbol Acetate results in increased phosphorylation of PRKCD protein] (PMID 20599481)

Compound: 3-caffeoyl-4-dihydrocaffeoylquinic acid (MeSH C544671)
